Epididymal secretory protein E1 (gene NPC2, UniProt P61916, HMDBP02675, locus 14q24.3); also called He1, Human epididymis-specific protein 1, Niemann-Pick disease type C2 protein

Organism: Homo sapiens
Type: enzyme
Location: Secreted (Potential)
General function: Involved in cholesterol binding
Specific function: May be involved in the regulation of the lipid composition of sperm membranes during the maturation in the epididymis
Domains: E1_DerP2_DerF2 (PF02221)

Associated metabolites
Cer(d18:1/12:0); Cer(d18:1/18:1(9Z)); Cer(d18:1/16:0); Cer(d18:1/18:0); Cer(d18:1/20:0); Cer(d18:1/22:0); Cer(d18:1/24:1(15Z)); Cer(d18:1/26:0); Cer(d18:1/24:0); Cer(d18:1/25:0); Cer(t18:0/16:0); Cer(d18:1/23:0); Cer(d18:0/12:0); Cer(d18:0/14:0); Cer(d18:0/16:0); Cer(d18:0/18:0); Cer(d18:0/18:1(11Z)); Cer(d18:0/18:1(9Z)); Cer(d18:0/20:0); Cer(d18:0/22:0); Cer(d18:0/22:1(13Z)); Cer(d18:0/23:0); Cer(d18:0/24:0); Cer(d18:0/24:1(15Z)); Cer(d18:0/25:0); Cer(d18:0/26:0); Cer(d18:0/26:1(17Z)); Cer(d18:1/14:0); Cer(d18:1/18:1(11Z)); Cer(d18:1/22:1(13Z)); Sphingosine; Sphingosine 1-phosphate; Glucosylsphingosine; Galactosylsphingosine; Phytosphingosine; Phytosphingosine-1-P; Sphinganine; Sphinganine 1-phosphate; 3-Dehydrosphinganine; 3-O-Sulfogalactosylceramide (d18:1/24:0); Galabiosylceramide (d18:1/9Z-18:1); Galabiosylceramide (d18:1/16:0); Galabiosylceramide (d18:1/18:0); Galabiosylceramide (d18:1/20:0); Galabiosylceramide (d18:1/22:0); Galabiosylceramide (d18:1/24:1(15Z)); Galabiosylceramide (d18:1/26:1(17Z)); Galabiosylceramide (d18:1/26:0); Galabiosylceramide (d18:1/24:0); Galabiosylceramide (d18:1/25:0); LacCer(d18:1/12:0); LacCer(d18:1/24:1(15Z)); LacCer(d18:1/26:1(17Z)); LacCer(d18:1/26:0); LacCer(d18:1/25:0); Trihexosylceramide (d18:1/12:0); Trihexosylceramide (d18:1/9Z-18:1); Trihexosylceramide (d18:1/16:0); Trihexosylceramide (d18:1/18:0); Trihexosylceramide (d18:1/20:0); Trihexosylceramide (d18:1/22:0); Trihexosylceramide (d18:1/24:1(15Z)); Trihexosylceramide (d18:1/26:1(17Z)); Trihexosylceramide (d18:1/24:0); Trihexosylceramide (d18:1/25:0); Tetrahexosylceramide (d18:1/12:0); Tetrahexosylceramide (d18:1/9Z-18:1); Tetrahexosylceramide (d18:1/16:0); Tetrahexosylceramide (d18:1/18:0); Tetrahexosylceramide (d18:1/20:0); Tetrahexosylceramide (d18:1/22:0); Tetrahexosylceramide (d18:1/24:1(15Z)); Tetrahexosylceramide (d18:1/26:1(17Z)); Tetrahexosylceramide (d18:1/26:0); Tetrahexosylceramide (d18:1/24:0); Tetrahexosylceramide (d18:1/25:0); GlcCer(d18:1/12:0); GlcCer(d18:1/9Z-18:1); GlcCer(d18:1/16:0); GlcCer(d18:1/18:0); GlcCer(d18:1/20:0); GlcCer(d18:1/22:0); GlcCer(d18:1/24:1(15Z)); GlcCer(d18:1/26:1(17Z)); GlcCer(d18:1/26:0); GlcCer(d18:1/24:0); GlcCer(d18:1/25:0); LacCer(d18:1/16:0); Dihydroceramide; Galactosylceramide (d18:1/16:0); Galactosylceramide (d18:1/18:0); Galactosylceramide (d18:1/20:0); Galactosylceramide (d18:1/22:0); Galactosylceramide (d18:1/24:1(15Z)); Galactosylceramide (d18:1/26:1(17Z)); Galactosylceramide (d18:1/18:1(9Z)); LacCer(d18:1/18:0); Lactosyceramide (d18:1/18:1(9Z)); LacCer(d18:1/22:0); LacCer(d18:1/24:0); Inositol-P-ceramide; Mannosyl-diinositol-phosphorylceramide; Mannosyl-inositol-phosphorylceramide; 3-O-Sulfogalactosylceramide (d18:1/12:0); 3-O-Sulfogalactosylceramide (d18:1/14:0); 3-O-Sulfogalactosylceramide (d18:1/16:0); 3-O-Sulfogalactosylceramide (d18:1/18:0); 3-O-Sulfogalactosylceramide (d18:1/20:0); 3-O-Sulfogalactosylceramide (d18:1/22:0); 3-O-Sulfogalactosylceramide (d18:1/18:1(9Z)); 3-O-Sulfogalactosylceramide (d18:1/24:1(15Z)); 3-O-Sulfogalactosylceramide (d18:1/26:1(17Z)); Galactosylceramide (d18:1/12:0); Galactosylceramide (d18:1/14:0); SM(d18:1/18:0); SM(d18:0/16:0); SM(d18:1/16:0); SM(d16:1/24:1(15Z)); SM(d17:1/24:0); SM(d17:1/24:1(15Z)); SM(d18:1/24:0); SM(d18:1/26:0); SM(d19:1/24:1(15Z)); SM(d18:0/12:0); SM(d18:0/14:0); SM(d18:0/18:0); SM(d18:0/18:1(11Z)); SM(d18:0/18:1(9Z)); SM(d18:0/20:0); SM(d18:0/22:0); SM(d18:0/22:1(13Z)); SM(d18:0/23:0); SM(d18:0/24:0); SM(d18:0/24:1(15Z)); SM(d18:1/12:0); SM(d18:1/14:0); SM(d18:1/18:1(11Z)); SM(d18:1/18:1(9Z)); SM(d18:1/20:0); SM(d18:1/22:0); SM(d18:1/22:1(13Z)); SM(d18:1/23:0); SM(d18:1/24:1(15Z)); N-Glycoloylganglioside GM2; N-Glycoloylganglioside GM1; Ganglioside GM3 (d18:1/12:0); Ganglioside GM3 (d18:1/9Z-18:1); Ganglioside GM3 (d18:1/16:0); Ganglioside GM3 (d18:1/18:0); Ganglioside GM3 (d18:1/20:0); Ganglioside GM3 (d18:1/22:0); Ganglioside GM3 (d18:1/24:1(15Z)); Ganglioside GM3 (d18:1/26:1(17Z))); Ganglioside GM3 (d18:1/26:0); Ganglioside GM3 (d18:1/24:0); Ganglioside GM3 (d18:1/25:0); Ganglioside GM1 (18:1/12:0); Ganglioside GM1 (18:1/9Z-18:1); Ganglioside GM1 (18:1/16:0); Ganglioside GM1 (18:1/18:0); Ganglioside GM1 (18:1/20:0); Ganglioside GM1 (18:1/22:0); Ganglioside GM1 (d18:1/24:1(15Z)); Ganglioside GM1 (d18:1/26:1(17Z))); Ganglioside GM1 (d18:1/26:0); Ganglioside GM1 (d18:1/24:0); Ganglioside GM1 (d18:1/25:0); Ganglioside GM2 (d18:1/12:0); Ganglioside GM2 (d18:1/9Z-18:1); Ganglioside GM2 (d18:1/16:0); Ganglioside GM2 (d18:1/18:0); Ganglioside GM2 (d18:1/20:0); Ganglioside GM2 (d18:1/22:0); Ganglioside GM2 (d18:1/24:1(15Z)); Ganglioside GM2 (d18:1/26:1(17Z)); Ganglioside GM2 (d18:1/26:0); Ganglioside GM2 (d18:1/24:0); Ganglioside GM2 (d18:1/25:0); Ganglioside GM1 (d18:0/12:0); Ganglioside GM1 (d18:0/14:0); Ganglioside GM1 (d18:0/16:0); Ganglioside GM1 (d18:0/18:0); Ganglioside GM1 (d18:0/18:1(11Z)); Ganglioside GM1 (d18:0/18:1(9Z)); Ganglioside GM1 (d18:0/20:0); Ganglioside GM1 (d18:0/22:0); Ganglioside GM1 (d18:0/22:1(13Z)); Ganglioside GM1 (d18:0/23:0); Ganglioside GM1 (d18:0/24:0); Ganglioside GM1 (d18:0/24:1(15Z)); Ganglioside GM1 (d18:0/25:0); Ganglioside GM1 (d18:0/26:0); Ganglioside GM1 (d18:0/26:1(17Z)); Ganglioside GM1 (d18:1/14:0); Ganglioside GM1 (d18:1/18:1(11Z)); Ganglioside GM1 (d18:1/22:1(13Z)); Ganglioside GM1 (d18:1/23:0); Ganglioside GM2 (d18:0/12:0); Ganglioside GM2 (d18:0/14:0); Ganglioside GM2 (d18:0/16:0); Ganglioside GM2 (d18:0/18:0); Ganglioside GM2 (d18:0/18:1(11Z)); Ganglioside GM2 (d18:0/18:1(9Z)); Ganglioside GM2 (d18:0/20:0); Ganglioside GM2 (d18:0/22:0); Ganglioside GM2 (d18:0/22:1(13Z)); Ganglioside GM2 (d18:0/23:0); Ganglioside GM2 (d18:0/24:0); Ganglioside GM2 (d18:0/24:1(15Z)); Ganglioside GM2 (d18:0/25:0); Ganglioside GM2 (d18:0/26:0); Ganglioside GM2 (d18:0/26:1(17Z)); Ganglioside GM2 (d18:1/14:0); Ganglioside GM2 (d18:1/18:1(11Z)); Ganglioside GM2 (d18:1/22:1(13Z)); Ganglioside GM2 (d18:1/23:0); Ganglioside GM3 (d18:0/12:0); Ganglioside GM3 (d18:0/14:0); Ganglioside GM3 (d18:0/16:0); Ganglioside GM3 (d18:0/18:0); Ganglioside GM3 (d18:0/18:1(11Z)); Ganglioside GM3 (d18:0/18:1(9Z)); Ganglioside GM3 (d18:0/20:0); Ganglioside GM3 (d18:0/22:0); Ganglioside GM3 (d18:0/22:1(13Z)); Ganglioside GM3 (d18:0/23:0); Ganglioside GM3 (d18:0/24:0); Ganglioside GM3 (d18:0/24:1(15Z)); Ganglioside GM3 (d18:0/25:0); Ganglioside GM3 (d18:0/26:0); Ganglioside GM3 (d18:0/26:1(17Z)); Ganglioside GM3 (d18:1/14:0); Ganglioside GM3 (d18:1/18:1(11Z)); Ganglioside GM3 (d18:1/22:1(13Z)); Ganglioside GM3 (d18:1/23:0); Ganglioside GT1b (d18:0/12:0); Ganglioside GT1b (d18:0/14:0); Ganglioside GT1b (d18:0/16:0); Ganglioside GT1b (d18:0/18:0); Ganglioside GT1b (d18:0/18:1(11Z)); Ganglioside GT1b (d18:0/18:1(9Z)); Ganglioside GT1b (d18:0/20:0); Ganglioside GT1b (d18:0/22:0); Ganglioside GT1b (d18:0/22:1(13Z)); Ganglioside GT1b (d18:0/23:0); Ganglioside GT1b (d18:0/24:0); Ganglioside GT1b (d18:0/24:1(15Z)); Ganglioside GT1b (d18:0/25:0); Ganglioside GT1b (d18:0/26:0); Ganglioside GT1b (d18:0/26:1(17Z)); Ganglioside GT1b (d18:1/12:0); Ganglioside GT1b (d18:1/14:0); Ganglioside GT1b (d18:1/16:0); Ganglioside GT1b (d18:1/18:0); Ganglioside GT1b (d18:1/18:1(11Z)); Ganglioside GT1b (d18:1/18:1(9Z)); Ganglioside GT1b (d18:1/20:0); Ganglioside GT1b (d18:1/22:0); Ganglioside GT1b (d18:1/22:1(13Z)); Ganglioside GT1b (d18:1/23:0); Ganglioside GT1b (d18:1/24:0); Ganglioside GT1b (d18:1/24:1(15Z)); Ganglioside GT1b (d18:1/25:0); Ganglioside GT1b (d18:1/26:0); Ganglioside GT1b (d18:1/26:1(17Z)); Ganglioside GT1c (d18:0/12:0); Ganglioside GT1c (d18:0/14:0); Ganglioside GT1c (d18:0/16:0); Ganglioside GT1c (d18:0/18:0); Ganglioside GT1c (d18:0/18:1(11Z)); Ganglioside GT1c (d18:0/18:1(9Z)); Ganglioside GT1c (d18:0/20:0); Ganglioside GT1c (d18:0/22:0); Ganglioside GT1c (d18:0/22:1(13Z)); Ganglioside GT1c (d18:0/23:0); Ganglioside GT1c (d18:0/24:0); Ganglioside GT1c (d18:0/24:1(15Z)); Ganglioside GT1c (d18:0/25:0); Ganglioside GT1c (d18:0/26:0); Ganglioside GT1c (d18:0/26:1(17Z)); Ganglioside GT1c (d18:1/12:0); Ganglioside GT1c (d18:1/14:0); Ganglioside GT1c (d18:1/16:0); Ganglioside GT1c (d18:1/18:0); Ganglioside GT1c (d18:1/18:1(11Z)); Ganglioside GT1c (d18:1/18:1(9Z)); Ganglioside GT1c (d18:1/20:0); Ganglioside GT1c (d18:1/22:0); Ganglioside GT1c (d18:1/22:1(13Z)); Ganglioside GT1c (d18:1/23:0); Ganglioside GT1c (d18:1/24:0); Ganglioside GT1c (d18:1/24:1(15Z)); Ganglioside GT1c (d18:1/25:0); Ganglioside GT1c (d18:1/26:0); Ganglioside GT1c (d18:1/26:1(17Z)); Ganglioside GT2 (d18:0/12:0); Ganglioside GT2 (d18:0/14:0); Ganglioside GT2 (d18:0/16:0); Ganglioside GT2 (d18:0/18:0); Ganglioside GT2 (d18:0/18:1(11Z)); Ganglioside GT2 (d18:0/18:1(9Z)); Ganglioside GT2 (d18:0/20:0); Ganglioside GT2 (d18:0/22:0); Ganglioside GT2 (d18:0/22:1(13Z)); Ganglioside GT2 (d18:0/23:0); Ganglioside GT2 (d18:0/24:0); Ganglioside GT2 (d18:0/24:1(15Z)); Ganglioside GT2 (d18:0/25:0); Ganglioside GT2 (d18:0/26:0); Ganglioside GT2 (d18:0/26:1(17Z)); Ganglioside GT2 (d18:1/12:0); Ganglioside GT2 (d18:1/14:0); Ganglioside GT2 (d18:1/16:0); Ganglioside GT2 (d18:1/18:0); Ganglioside GT2 (d18:1/18:1(11Z)); Ganglioside GT2 (d18:1/18:1(9Z)); Ganglioside GT2 (d18:1/20:0); Ganglioside GT2 (d18:1/22:0); Ganglioside GT2 (d18:1/22:1(13Z)); Ganglioside GT2 (d18:1/23:0); Ganglioside GT2 (d18:1/24:0); Ganglioside GT2 (d18:1/24:1(15Z)); Ganglioside GT2 (d18:1/25:0); Ganglioside GT2 (d18:1/26:0); Ganglioside GT2 (d18:1/26:1(17Z)); Ganglioside GT3 (d18:0/12:0); Ganglioside GT3 (d18:0/14:0); Ganglioside GT3 (d18:0/16:0); Ganglioside GT3 (d18:0/18:0); Ganglioside GT3 (d18:0/18:1(11Z)); Ganglioside GT3 (d18:0/18:1(9Z)); Ganglioside GT3 (d18:0/20:0); Ganglioside GT3 (d18:0/22:0); Ganglioside GT3 (d18:0/22:1(13Z)); Ganglioside GT3 (d18:0/23:0); Ganglioside GT3 (d18:0/24:0); Ganglioside GT3 (d18:0/24:1(15Z)); Ganglioside GT3 (d18:0/25:0); Ganglioside GT3 (d18:0/26:0); Ganglioside GT3 (d18:0/26:1(17Z)); Ganglioside GT3 (d18:1/12:0); Ganglioside GT3 (d18:1/14:0); Ganglioside GT3 (d18:1/16:0); Ganglioside GT3 (d18:1/18:0); Ganglioside GT3 (d18:1/18:1(11Z)); Ganglioside GT3 (d18:1/18:1(9Z)); Ganglioside GT3 (d18:1/20:0); Ganglioside GT3 (d18:1/22:0); Ganglioside GT3 (d18:1/22:1(13Z)); Ganglioside GT3 (d18:1/23:0); Ganglioside GT3 (d18:1/24:0); Ganglioside GT3 (d18:1/24:1(15Z)); Ganglioside GT3 (d18:1/25:0); Ganglioside GT3 (d18:1/26:0); Ganglioside GT3 (d18:1/26:1(17Z)); Ganglioside GD3 (d18:1/12:0); Ganglioside GD3 (d18:1/9Z-18:1); Ganglioside GD3 (d18:1/16:0); Ganglioside GD3 (d18:1/18:0); Ganglioside GD3 (d18:1/20:0); Ganglioside GD3 (d18:1/22:0); Ganglioside GD3 (d18:1/24:1(15Z)); Ganglioside GD3 (d18:1/26:1(17Z)); Ganglioside GD3 (d18:1/26:0); Ganglioside GD3 (d18:1/24:0); Ganglioside GD3 (d18:1/25:0); Ganglioside GD2 (d18:1/12:0); Ganglioside GD2 (d18:1/9Z-18:1); Ganglioside GD2 (d18:1/16:0); Ganglioside GD2 (d18:1/18:0); Ganglioside GD2 (d18:1/20:0); Ganglioside GD2 (d18:1/22:0); Ganglioside GD2 (d18:1/24:1(15Z)); Ganglioside GD2 (d18:1/26:1(15Z)); Ganglioside GD2 (d18:1/26:0); Ganglioside GD2 (d18:1/24:0); Ganglioside GD2 (d18:1/25:0); Ganglioside GD1a (d18:0/12:0); Ganglioside GD1a (d18:0/14:0); Ganglioside GD1a (d18:0/16:0); Ganglioside GD1a (d18:0/18:0); Ganglioside GD1a (d18:0/18:1(11Z)); Ganglioside GD1a (d18:0/18:1(9Z)); Ganglioside GD1a (d18:0/20:0); Ganglioside GD1a (d18:0/22:0); Ganglioside GD1a (d18:0/22:1(13Z)); Ganglioside GD1a (d18:0/23:0); Ganglioside GD1a (d18:0/24:0); Ganglioside GD1a (d18:0/24:1(15Z)); Ganglioside GD1a (d18:0/25:0); Ganglioside GD1a (d18:0/26:0); Ganglioside GD1a (d18:0/26:1(17Z)); Ganglioside GD1a (d18:1/12:0); Ganglioside GD1a (d18:1/14:0); Ganglioside GD1a (d18:1/16:0); Ganglioside GD1a (d18:1/18:0); Ganglioside GD1a (d18:1/18:1(11Z)); Ganglioside GD1a (d18:1/18:1(9Z)); Ganglioside GD1a (d18:1/20:0); Ganglioside GD1a (d18:1/22:0); Ganglioside GD1a (d18:1/22:1(13Z)); Ganglioside GD1a (d18:1/23:0); Ganglioside GD1a (d18:1/24:0); Ganglioside GD1a (d18:1/24:1(15Z)); Ganglioside GD1a (d18:1/25:0); Ganglioside GD1a (d18:1/26:0); Ganglioside GD1a (d18:1/26:1(17Z)); Ganglioside GD1b (d18:0/12:0); Ganglioside GD1b (d18:0/14:0); Ganglioside GD1b (d18:0/16:0); Ganglioside GD1b (d18:0/18:0); Ganglioside GD1b (d18:0/18:1(11Z)); Ganglioside GD1b (d18:0/18:1(9Z)); Ganglioside GD1b (d18:0/20:0); Ganglioside GD1b (d18:0/22:0); Ganglioside GD1b (d18:0/22:1(13Z)); Ganglioside GD1b (d18:0/23:0); Ganglioside GD1b (d18:0/24:0); Ganglioside GD1b (d18:0/24:1(15Z)); Ganglioside GD1b (d18:0/25:0); Ganglioside GD1b (d18:0/26:0); Ganglioside GD1b (d18:0/26:1(17Z)); Ganglioside GD1b (d18:1/12:0); Ganglioside GD1b (d18:1/14:0); Ganglioside GD1b (d18:1/16:0); Ganglioside GD1b (d18:1/18:0); Ganglioside GD1b (d18:1/18:1(11Z)); Ganglioside GD1b (d18:1/18:1(9Z)); Ganglioside GD1b (d18:1/20:0); Ganglioside GD1b (d18:1/22:0); Ganglioside GD1b (d18:1/22:1(13Z)); Ganglioside GD1b (d18:1/23:0); Ganglioside GD1b (d18:1/24:0); Ganglioside GD1b (d18:1/24:1(15Z)); Ganglioside GD1b (d18:1/25:0); Ganglioside GD1b (d18:1/26:0); Ganglioside GD1b (d18:1/26:1(17Z)); Ganglioside GD2 (d18:0/12:0); Ganglioside GD2 (d18:0/14:0); Ganglioside GD2 (d18:0/16:0); Ganglioside GD2 (d18:0/18:0); Ganglioside GD2 (d18:0/18:1(11Z)); Ganglioside GD2 (d18:0/18:1(9Z)); Ganglioside GD2 (d18:0/20:0); Ganglioside GD2 (d18:0/22:0); Ganglioside GD2 (d18:0/22:1(13Z)); Ganglioside GD2 (d18:0/23:0); Ganglioside GD2 (d18:0/24:0); Ganglioside GD2 (d18:0/24:1(15Z)); Ganglioside GD2 (d18:0/25:0); Ganglioside GD2 (d18:0/26:0); Ganglioside GD2 (d18:0/26:1(17Z)); Ganglioside GD2 (d18:1/14:0); Ganglioside GD2 (d18:1/18:1(11Z)); Ganglioside GD2 (d18:1/22:1(13Z)); Ganglioside GD2 (d18:1/23:0); Ganglioside GD3 (d18:0/12:0); Ganglioside GD3 (d18:0/14:0); Ganglioside GD3 (d18:0/16:0); Ganglioside GD3 (d18:0/18:0); Ganglioside GD3 (d18:0/18:1(11Z)); Ganglioside GD3 (d18:0/18:1(9Z)); Ganglioside GD3 (d18:0/20:0); Ganglioside GD3 (d18:0/22:0); Ganglioside GD3 (d18:0/22:1(13Z)); Ganglioside GD3 (d18:0/23:0); Ganglioside GD3 (d18:0/24:0); Ganglioside GD3 (d18:0/24:1(15Z)); Ganglioside GD3 (d18:0/25:0); Ganglioside GD3 (d18:0/26:0); Ganglioside GD3 (d18:0/26:1(17Z)); Ganglioside GD3 (d18:1/14:0); Ganglioside GD3 (d18:1/18:1(11Z)); Ganglioside GD3 (d18:1/22:1(13Z)); Ganglioside GD3 (d18:1/23:0); Ganglioside GQ1c (d18:0/12:0); Ganglioside GQ1c (d18:0/14:0); Ganglioside GQ1c (d18:0/16:0); Ganglioside GQ1c (d18:0/18:0); Ganglioside GQ1c (d18:0/18:1(11Z)); Ganglioside GQ1c (d18:0/18:1(9Z)); Ganglioside GQ1c (d18:0/20:0); Ganglioside GQ1c (d18:0/22:0); Ganglioside GQ1c (d18:0/22:1(13Z)); Ganglioside GQ1c (d18:0/23:0); Ganglioside GQ1c (d18:0/24:0); Ganglioside GQ1c (d18:0/24:1(15Z)); Ganglioside GQ1c (d18:0/25:0); Ganglioside GQ1c (d18:0/26:0); Ganglioside GQ1c (d18:0/26:1(17Z)); Ganglioside GQ1c (d18:1/12:0); Ganglioside GQ1c (d18:1/14:0); Ganglioside GQ1c (d18:1/16:0); Ganglioside GQ1c (d18:1/18:0); Ganglioside GQ1c (d18:1/18:1(11Z)); Ganglioside GQ1c (d18:1/18:1(9Z)); Ganglioside GQ1c (d18:1/20:0); Ganglioside GQ1c (d18:1/22:0); Ganglioside GQ1c (d18:1/22:1(13Z)); Ganglioside GQ1c (d18:1/23:0); Ganglioside GQ1c (d18:1/24:0); Ganglioside GQ1c (d18:1/24:1(15Z)); Ganglioside GQ1c (d18:1/25:0); Ganglioside GQ1c (d18:1/26:0); Ganglioside GQ1c (d18:1/26:1(17Z)); SM(d18:1/26:1(17Z)); SM(d18:0/14:1(9Z)(OH)); SM(d18:0/16:1(9Z)(OH)); SM(d18:0/16:1(9Z)); SM(d18:0/20:2(11Z,14Z)); SM(d18:0/22:1(13Z)(OH)); SM(d18:0/22:2(13Z,16Z)(OH)); SM(d18:0/22:3(10Z,13Z,16Z)); SM(d18:0/24:1(15Z)(OH))

References
PMID 19159218, PMID 15489334, PMID 16548883, PMID 8418812, PMID 11125141, PMID 11567215, PMID 12447927, PMID 12955717, PMID 15937921, PMID 16126423